MNXR162057: Phospholipid: diacylglycerol acyltransferase (16:0/16:0/18:3(6Z,9Z,12Z))

Reaction: 1-20:5(5Z,8Z,11Z,14Z,17Z)-2-lysophosphatidylethanolamine + Triacylglycerol (16:0/16:0/18:3(6Z,9Z,12Z)) = Phosphatidylethanolamine(20:5(5Z,8Z,11Z,14Z,17Z)/18:3(6Z,9Z,12Z)) + 1,2-dihexadecanoyl-sn-glycerol
Not balanced or not checked.
Compounds:
- 1-20:5(5Z,8Z,11Z,14Z,17Z)-2-lysophosphatidylethanolamine (MNXM1091657; biggM:1agpe205)
- Triacylglycerol (16:0/16:0/18:3(6Z,9Z,12Z)) (MNXM1094175; biggM:tag160160183n6)
- Phosphatidylethanolamine(20:5(5Z,8Z,11Z,14Z,17Z)/18:3(6Z,9Z,12Z)) (MNXM1093906; biggM:pe205n3183n6)
- 1,2-dihexadecanoyl-sn-glycerol (MNXM3132; chebi:82929), C35H68O5, charge 0, SMILES CCCCCCCCCCCCCCCC(=O)OC[C@H](CO)OC(=O)CCCCCCCCCCCCCCC

The same reaction in each source database:
- BiGG PLDAGAT_PALM_PALM_GLNA_PE_15_c (Phospholipid: diacylglycerol acyltransferase (16:0/16:0/18:3(6Z,9Z,12Z))): 1-20:5(5Z,8Z,11Z,14Z,17Z)-2-lysophosphatidylethanolamine + Triacylglycerol (16:0/16:0/18:3(6Z,9Z,12Z)) = 1,2-Diacyl-sn-glycerol (dihexadecanoyl, n-C16:0) + Phosphatidylethanolamine(20:5(5Z,8Z,11Z,14Z,17Z)/18:3(6Z,9Z,12Z))
